MNXR199368: reaction in the MetaNetX namespace

Reaction: NADH + 5-oxo-L-lysine + H(+) = (5R)-5-hydroxy-L-lysine + NAD(+)
Mass and charge balanced.
EC numbers: 1.1.1

The same reaction in each source database:
- MetaCyc RXN-22525: 5-hydroxy-L-lysine + NAD+ => 5-oxo-L-lysine + NADH + H+
